2,3-dibromopropyl-2,4,6-tribromophenyl ether
Homo sapiens, Comparative Toxicogenomics Database, MeSH C547124

2,3-dibromopropyl-2,4,6-tribromophenyl ether results in decreased expression of mRNA:
- AR, KLK3, MSMB, SLC7A8, SRD5A1, SRD5A3 (PMID 25454221)
- CYP11A1, LCP1, SF1 (PMID 29556062)

2,3-dibromopropyl-2,4,6-tribromophenyl ether analog results in decreased expression of mRNA:
- AR, KLK3, MSMB, SLC7A8, SRD5A1, SRD5A3 (PMID 25454221)

2,3-dibromopropyl-2,4,6-tribromophenyl ether results in increased expression of mRNA:
- CYP17A1, STAR (PMID 29556062)
- SLC43A1, SLC7A5 (PMID 25454221)

2,3-dibromopropyl-2,4,6-tribromophenyl ether analog results in increased expression of mRNA:
- SLC43A1, SLC43A2, SLC7A5 (PMID 25454221)

Interactions in context:
- 2,3-dibromopropyl-2,4,6-tribromophenyl ether analog inhibits the reaction [Dihydrotestosterone results in increased expression of AR protein] (PMID 25454221)
- 2,3-dibromopropyl-2,4,6-tribromophenyl ether inhibits the reaction [1,2-dibromo-4-(1,2-dibromoethyl)cyclohexane results in increased activity of AR protein] (PMID 29556062)
- 2,3-dibromopropyl-2,4,6-tribromophenyl ether inhibits the reaction [Dihydrotestosterone results in increased activity of AR protein] (PMID 29556062)
- 2,3-dibromopropyl-2,4,6-tribromophenyl ether inhibits the reaction [Dihydrotestosterone results in increased expression of AR protein] (PMID 25454221)
- 2,3-dibromopropyl-2,4,6-tribromophenyl ether metabolite inhibits the reaction [1,2-dibromo-4-(1,2-dibromoethyl)cyclohexane results in increased activity of AR protein] (PMID 29556062)
- 2,3-dibromopropyl-2,4,6-tribromophenyl ether analog inhibits the reaction [Dihydrotestosterone results in increased expression of KLK3 mRNA] (PMID 25454221)
- 2,3-dibromopropyl-2,4,6-tribromophenyl ether inhibits the reaction [1,2-dibromo-4-(1,2-dibromoethyl)cyclohexane results in increased expression of KLK3 protein] (PMID 29556062)
- 2,3-dibromopropyl-2,4,6-tribromophenyl ether inhibits the reaction [Dihydrotestosterone results in increased expression of KLK3 mRNA] (PMID 25454221)
- 2,3-dibromopropyl-2,4,6-tribromophenyl ether inhibits the reaction [Dihydrotestosterone results in increased expression of KLK3 protein] (PMID 29556062)

Effects on cell and tissue processes:
- 2,3-dibromopropyl-2,4,6-tribromophenyl ether metabolite results in increased positive regulation of protein import into nucleus, in HeLa Cells (PMID 29556062)
- [2,3-dibromopropyl-2,4,6-tribromophenyl ether metabolite results in increased positive regulation of protein import into nucleus] which affects the localization of AR protein, in HeLa Cells (PMID 29556062)
- 2,3-dibromopropyl-2,4,6-tribromophenyl ether results in increased positive regulation of protein import into nucleus, in HeLa Cells (PMID 29556062)
- [2,3-dibromopropyl-2,4,6-tribromophenyl ether results in increased positive regulation of protein import into nucleus] which affects the localization of AR protein, in HeLa Cells (PMID 29556062)
